Organism: Mus musculus
EC: 2.7.10.2, 2.7.11.1
Specific function: Non-receptor tyrosine-protein and serine/threonine-protein kinase that is implicated in cell spreading and migration, cell survival, cell growth and proliferation. Transduces extracellular signals to cytosolic and nuclear effectors. Phosphorylates AKT1, AR, MCF2, WASL and WWOX. Implicated in trafficking and clathrin-mediated endocytosis through binding to epidermal growth factor receptor (EGFR) and clathrin. Binds to both poly- and mono-ubiquitin and regulates ligand-induced degradation of EGFR, thereby contributing to the accumulation of EGFR at the limiting membrane of early endosomes. Downstream effector of CDC42 which mediates CDC42-dependent cell migration via phosphorylation of BCAR1. May be involved both in adult synaptic function and plasticity and in brain development. Activates AKT1 by phosphorylating it on 'Tyr-176'. Phosphorylates AR on 'Tyr-267' and 'Tyr-363' thereby promoting its recruitment to androgen-responsive enhancers (AREs). Phosphorylates WWOX on 'Tyr-287'. Phosphorylates MCF2, thereby enhancing its activity as a guanine nucleotide exchange factor (GEF) toward Rho family proteins. Contributes to the control of AXL receptor levels. Confers metastatic properties on cancer cells and promotes tumor growth by negatively regulating tumor suppressor such as WWOX and positively regulating pro-survival factors such as AKT1 and AR.
Domains: Pkinase_Tyr (PF07714), GTPase_binding (PF09027), Inhibitor_Mig-6 (PF11555), SH3_9 (PF14604)

Associated metabolites:
Epidermal growth factor

Gene Ontology:
Biological process: innate immune response; cell differentiation; endocytosis; spermatid development; positive regulation of peptidyl-tyrosine phosphorylation; phosphorylation; transmembrane receptor protein tyrosine kinase signaling pathway; regulation of clathrin-dependent endocytosis
Cellular component: cytosol; cytoplasm; plasma membrane; nucleus; axon; dendrite; neuronal cell body; endosome; growth cone; cytoplasmic vesicle membrane; clathrin-coated vesicle; coated pit; adherens junction; extrinsic to internal side of plasma membrane; cytoophidium; Grb2-EGFR complex
Molecular function: metal ion binding; ATP binding; identical protein binding; receptor binding; transmembrane receptor protein tyrosine kinase activity; protein tyrosine kinase activity; protein serine kinase activity; protein threonine kinase activity; epidermal growth factor receptor binding; ubiquitin protein ligase binding; WW domain binding; protein serine/threonine/tyrosine kinase activity; non-membrane spanning protein tyrosine kinase activity

References:
PMID 15489334, PMID 16141072, PMID 17182860, PMID 18477472, PMID 21183079, PMID 18034455, PMID 24129315, PMID 20333297, PMID 16777958, PMID 16052498, PMID 16750431, PMID 20086093, PMID 21169560, PMID 25223282

Protein: Activated CDC42 kinase 1 (gene TNK2, UniProt O54967, HMDBP13422); also called ACK-1, Non-receptor protein tyrosine kinase Ack, Tyrosine kinase non-receptor protein 2